SNU13: pathway-derived functional interactions
Reactome functional interaction network. Organism: Homo sapiens.

- SNU13 acts on [catalysis, shared input] ACIN1, BUD13, MFAP1, PNN, PQBP1, PRPF38A, RBMX2, RNPS1, SAP18, SNIP1, UBL5, WBP11, WBP4, ZMAT2.
- SNU13 is acted on by [activation, catalysis, same complex, shared input] MTREX.
- SNU13 is acted on by [activation, catalysis] EXOSC10, EXOSC5, XRN2.
- SNU13 is acted on by [activation, same complex, shared input] FCF1, HEATR1, NOL11, NOL6, RPS14, RPS2, RPS6, RPS7, RPS9, RRP36, RRP7A, UTP15, UTP18, UTP4, WDR43, WDR75.
- SNU13 is acted on by [activation] BOP1, FTSJ3, NCL, NIP7, NOL12, RBM28, RPS11, RPS13, RPS15A, RPS16, RPS23, RPS24, RPS27, RPS27L, RPS28, RPS3A, RPS5, RPS8, RRP1.
- SNU13 is acted on by [catalysis] C1D, EXOSC1, EXOSC2, EXOSC3, EXOSC4, EXOSC6, EXOSC7, EXOSC8, EXOSC9, MPHOSPH6.
- SNU13 is functionally linked, without direction, to [same complex, shared input] ALYREF, CDC40, CHERP, DDX39B, DDX42, DDX46, DDX5, DHX15, DHX9, FUS, GTF2F1, GTF2F2, HNRNPA1, HNRNPA2B1, HNRNPA3, HNRNPC, HNRNPD, HNRNPF, HNRNPH1, HNRNPH2, HNRNPK, HNRNPL, HNRNPM, HNRNPR, HNRNPU, IK, NCBP1, NCBP2, PCBP1, PCBP2, PHF5A, POLR2A, POLR2B, POLR2C, POLR2D, POLR2E, POLR2F, POLR2G, POLR2H, POLR2I, POLR2J, POLR2K, POLR2L, PRP4K, PRPF40A, PTBP1, PUF60, RBM10, RBM17, RBM25, RBM39, RBM5, RBMX, SF3A1, SF3A2, SF3A3, SF3B1, SF3B2, SF3B3, SF3B4, SF3B5, SF3B6, SMNDC1, SMU1, SNRNP70, SNRPA, SNRPA1, SNRPB, SNRPB2, SNRPC, SNRPD1, SNRPD2, SNRPD3, SNRPE, SNRPF, SNRPG, SNRPN, SRRM1, SRRM2, SRRT, SRSF1, SRSF10, SRSF11, SRSF12, SRSF2, SRSF3, SRSF4, SRSF5, SRSF6, SRSF7, SRSF8, SRSF9, TCERG1, TRA2B, U2AF1, U2AF1L4, U2AF2, U2SURP, YBX1.
- SNU13 is functionally linked, without direction, to [same complex] BMS1, DCAF13, DDX23, DDX47, DDX49, DDX52, DHX37, EFTUD2, EMG1, FBL, IMP3, IMP4, KRR1, LSM2, LSM3, LSM4, LSM5, LSM6, LSM7, LSM8, MPHOSPH10, NOC4L, NOP14, NOP56, NOP58, PDCD11, PPIH, PRPF3, PRPF31, PRPF4, PRPF6, PRPF8, PWP2, RBM42, RCL1, RRP9, SART1, SNRNP200, SNRNP27, SNRNP40, TBL3, TXNL4A, USP39, UTP11, UTP14A, UTP20, UTP25, UTP3, UTP6, WDR3, WDR36, WDR46.
- SNU13 is functionally linked, without direction, to [shared input] CCAR1, DNAJC8, HTATSF1, PPP1R8, SUGP1.